ethyl formate (cpd34620) in ModelSEED biochemistry

formula C3H6O2, charge 0, mass 74.079; SMILES CCOC=O; InChIKey WBJINCZRORDGAQ-UHFFFAOYSA-N

Synonyms: Aethylformiat; Areginal; Carboxylic acid oxaethane; Ethyl formic ester; Ethyl methanoate; Ethyle (formiate d'); Ethylformiaat; Formic acid, ethyl ester

MetaCyc CPD-18958; ChEBI 52342

Formed in:
- O2 + 2 H+ + Acetochlor + 2 Reduced-ferredoxins <=> H2O + 2 Oxidized-ferredoxins + 2-chloro-N-(2-ethyl,6-methylphenyl)acetamide + ethyl formate (rxn48474)
- O2 + 2 H+ + Acetochlor + 2 reduced [2Fe-2S]-[ferredoxin] <=> H2O + 2-chloro-N-(2-ethyl,6-methylphenyl)acetamide + ethyl formate + 2 oxidized [2Fe-2S]-[ferredoxin] (rxn53282)